1-18:0-2-18:1-phosphatidylinositol (cpd25174) in ModelSEED biochemistry

formula C45H84O13P, charge -1, mass 864.0; SMILES CCCCCCCC/C=C\CCCCCCCC(=O)O[C@H](COC(=O)CCCCCCCCCCCCCCCCC)COP(=O)([O-])O[C@@H]1[C@H](O)[C@H](O)[C@@H](O)[C@H](O)[C@H]1O; InChIKey YOBFISPJJWPPTK-BAAZTTAESA-M

Synonyms: (2R)-3-(octadecanoyloxy)-2-[(9Z)-octadec-9-enoyloxy]propyl (1S,2R,3R,4S,5S,6R)-2,3,4,5,6-pentahydroxycyclohexyl phosphate; 1-octadecanoyl-2-(9Z)-octadecenoyl-sn-glycero-3-phospho-1D-myo-inositol; 1-octadecanoyl-2-(9Z)-octadecenoyl-sn-glycero-3-phospho-1D-myo-inositol(1-); 1-octadecanoyl-2-(9Z-octadecenoyl)-sn-glycero-3-phospho-(1'-myo-inositol); 1-stearoyl-2-oleoyl-phosphatidylinositol(1-); 18:0-18:1-PI; 18:0/18:1(omega-9) PtdIns(1-); PI 18:0/18:1(omega-9)(1-)

MetaCyc CPD-8324; ChEBI 77163

Formed in:
- H2O [inside] + ATP [inside] + 1-18:0-2-18:1-phosphatidylinositol [inside] => ADP [inside] + Phosphate [inside] + H+ [inside] + 1-18:0-2-18:1-phosphatidylinositol [outside] (rxn18261, EC 3.6.3.1)
Consumed in:
- ATP + 1-18:0-2-18:1-phosphatidylinositol <=> ADP + H+ + 1-octadecanoyl-2-(9Z)-octadecenoyl-sn-glycero-3-phospho-1D-myo-inositol 5-phosphate (rxn51161)